Fatty acid biosynthesis in Streptococcus equi subsp. equi (strain 4047)

Class: Lipid metabolism

Member: Beta-ketoacyl-[acyl-carrier-protein] synthase III, gene fabH (SEQ_0478), UniProt C0M7U3, EC 2.3.1.180
  malonyl-[ACP] + acetyl-CoA + H(+) = 3-oxobutanoyl-[ACP] + CO2 + CoA [RHEA:12080]
  Location: Cytoplasm
  Evidence for the pathway: by sequence model
